# virginiamycin A acetyltransferase
KEGG ortholog K18234
Symbol: vat
EC: 2.3.1.-

Functional classification
* KEGG Orthology (KO) > Brite Hierarchies > Protein families: signaling and cellular processes > Antimicrobial resistance genes
* Antimicrobial resistance genes > Gene variants > Macrolide resistance genes > Others

Genes in model organisms
* Synechocystis sp. PCC 6803: act

Cross-references
* COG: COG0110

References
* Achard A et al. New lnu(C) gene conferring resistance to lincomycin by nucleotidylation in Streptococcus agalactiae UCN36. Antimicrob Agents Chemother 49:2716-9 (2005) PMID:15980341
* Roberts MC. Update on macrolide-lincosamide-streptogramin, ketolide, and oxazolidinone resistance genes. FEMS Microbiol Lett 282:147-59 (2008) PMID:18399991
